DMI (cpd14906) in ModelSEED biochemistry

formula C16H16O5, charge 0, mass 288.0; SMILES COc1ccc([C@@H]2COc3cc(O)ccc3[C@@H]2O)c(O)c1; InChIKey YZBBUYKPTHDZHF-BBRMVZONSA-N

Synonyms: (3R,4R)-3-(2-hydroxy-4-methoxyphenyl)chromane-4,7-diol; (3R,4R)-4'-Methoxyisoflavan-2',4,7-triol; (3R,4R)-4'-methoxyisoflavan-2',4,7-triol; (3R,4R)-7,2'-dihydroxy-4'-methoxyisoflavanol; (3R,4R)-DMI; 7,2'-Dihydroxy-4'-methoxy-isoflavanol; 7,2'-dihydroxy-4'-methoxy-isoflavanol

KEGG C16187; MetaCyc CPD-3441; ChEBI 72646

Formed in:
- NADPH + O2 + H+ + Pseudobaptigenin => H2O + NADP + DMI (rxn07560, EC 1.14.13.53, 1.14.13.89)
- NADPH + H+ + Vestitone <=> NADP + DMI (rxn23869, EC 1.1.1.246, 1.1.1.348)
Consumed in:
- DMI => 2 H+ + Vestitone (rxn07551)
- DMI => H2O + (-)-Medicarpin (rxn07552, EC 4.2.1.139)
- NADPH + H+ + DMI => NADP + (+)-Sophorol (rxn07561, EC 1.3.1.45)
- NADPH + H+ + DMI => NADP + (-)-Sophorol (rxn07565, EC 1.3.1.45)
- H+ + DMI <=> 7,2'-dihydroxy-4'-methoxy-isoflavanol carbocation intermediate 1 (rxn28288)
- H+ + DMI <=> 7,2'-dihydroxy-4'-methoxy-isoflavanol-quinonemethide-intermediate-1 (rxn28291)